Gad1 (MGI:MGI:95632)
Organism: Mus musculus
Type: Gene Ontology causal activity model

Annotated activities:
- Gad1 acts causally upstream of or within social behavior [mutant phenotype: PMID 24952328]
- Gad1 acts causally upstream of or within locomotory exploration behavior [mutant phenotype: PMID 24952328]
Other statements:
- Gad1 (located in axon (part of neuron)) [direct assay: PMID 12074840]
- Gad1 (located in axon terminus (part of globus pallidus; part of neuron)) [direct assay: PMID 11064363]
- Gad1 (located in axon terminus (part of neuron; part of thalamus)) [direct assay: PMID 11064363]
- Gad1 (located in axon) [direct assay: PMID 15479642]
- Gad1 (located in cell cortex (part of brain; part of neuron)) [direct assay: PMID 11064363]
- Gad1 (located in cytoplasm) [direct assay: PMID 15347806]
- Gad1 (located in inhibitory synapse) [direct assay: PMID 24613359]
- Gad1 (located in mitochondrion (part of brain)) [high throughput direct assay: PMID 14651853]
- Gad1 (located in mitochondrion (part of heart)) [high throughput direct assay: PMID 14651853]
- Gad1 (located in mitochondrion (part of liver)) [high throughput direct assay: PMID 14651853]
- Gad1 (located in mitochondrion (part of metanephros)) [high throughput direct assay: PMID 14651853]
- Gad1 (located in neuron projection terminus (part of neuron)) [direct assay: PMID 12074840]
- Gad1 (located in presynaptic active zone (part of neuron; part of hippocampus pyramidal cell layer)) [direct assay: PMID 12074840]
- Gad1 (located in presynaptic active zone) [direct assay: PMID 18165320]
- Gad1 (located in synapse) [direct assay: PMID 15479642]